isosorbide-5-mononitrate
Homo sapiens, Comparative Toxicogenomics Database, MeSH C030397

Effects on cell and tissue processes:
- isosorbide-5-mononitrate results in decreased regulation of blood pressure, in Cardiovascular System (PMID 16422873)
- [isosorbide-5-mononitrate co-treated with Propranolol] results in decreased regulation of heart rate, in Heart (PMID 2014947)
- isosorbide-5-mononitrate results in increased regulation of heart rate, in Heart (PMID 16422873)
- isosorbide-5-mononitrate results in decreased vasoconstriction, in Cardiovascular System (PMID 16422873)
